Curated chemical-gene interactions, Comparative Toxicogenomics Database
Organism: Danio rerio

The compound affects the expression of mRNA:
- cat, hmox1a, nfe2l2a, sod1, sod2 (PMID 31022495)

Interactions in context:
- NFE2L2A results in decreased susceptibility to the compound (PMID 31022495)

Effects on cell and tissue processes:
- the compound results in increased apoptotic process, in Embryo, Nonmammalian (PMID 22560901)
- the compound results in decreased hatching, in Embryo, Nonmammalian (PMID 31022495)
- NFE2L2A inhibits the reaction [the compound results in decreased hatching], in Embryo, Nonmammalian (PMID 31022495)
- the compound results in increased negative regulation of superoxide dismutase activity, in Embryo, Nonmammalian (PMID 31022495)
- the compound affects regulation of reactive oxygen species biosynthetic process, in Embryo, Nonmammalian (PMID 31022495)
- the compound results in decreased swimming, in Embryo, Nonmammalian (PMID 31022495)

Compound: honokiol (MeSH C005499)
